NRG1 (neuregulin 1)
Signalling relations curated in SPIKE. Organism: Homo sapiens.

- Downstream: NRG1 activates (+) ERBB2 by physical interaction [Xia 2004, PMID 14737100]
- Interacts with: ERBB3 (IP) [PMID 16189514]